Transferred to 7.2.2.11
EC 3.6.3.24
Class: Hydrolases > Acting on acid anhydrides > Acting on acid anhydrides to catalyse transmembrane movement of substances

## Comment
  Transferred entry: nickel-transporting ATPase. Now EC 7.2.2.11, nickel-transporting ATPase

## History
  EC 3.6.3.24 created 2000, deleted 2018
